MNXR130309: NADH peroxidase

Reaction: NADH (MNXM10) + 9,10-Antraquinone-2-sulfonate (MNXM166713) = 9,10-Anthracenediol-2-sulfonate (MNXM166712) + NAD(+) (MNXM8)
Not balanced or not checked.
EC numbers: 1.11.1.1 (NADH peroxidase)

The same reaction in each source database:
- SABIO-RK 11199: NADH + H+ + 9,10-Antraquinone-2-sulfonate = NAD+ + 9,10-Anthracenediol-2-sulfonate
